One subsystem of iE2348C_1286, a genome-scale metabolic model of Escherichia coli O127:H6 str. E2348/69: 384 reactions.

Boundary reactions, extracellular space, leaves the system: L-Isoleucine; AMP; N-Acetyl-D-glucosamine(anhydrous)N-Acetylmuramic acid; L-Arabinose; Arbutin; Aerobactin minus Fe3; Aerobactin; L-Arginine; IMP; L-Ascorbate; L-Asparagine; Arsenite; Indole; L-Aspartate; D-Fructose; Biotin; Butyrate (n-C4:0); Butanesulfonate; Fructoselysine; Cobinamide; O-Acetyl-L-serine; D-Fructuronate; Cadmium; L-Fucose; Cys Gly; Fumarate; Choline; N,N'-diacetylchitobiose; Citrate; Adenine; Fusidic acid; D-Glucose 1-phosphate; Chloramphenicol; Adenosine; Sn-Glycero-3-phosphocholine; Adenosylcobalamin; Silver; Agmatine; 2-Oxoglutarate; CMP; Core oligosaccharide lipid A; Core oligosaccharide lipid A diphosphate; Beta-Alanine; D-Alanine; L-Alanine; Sn-Glycero-3-phosphoethanolamine; D-Alanyl-D-alanine; D-Allose; Allantoin; Coprogen; Coprogen unloaded (no Fe(III)); L-Carnitine; D-Carnitine; Cytosine; Glycerophosphoglycerol; Cu+; Hydrogen cyanide; Cyanate; Sn-Glycero-3-phospho-1-inositol; D-Cysteine; L-Cysteine; Cytidine; Glycerophosphoserine; Deoxyadenosine; DAMP; Decanoate (n-C10:0); DCMP; Deoxycytidine; Dodecanoate (n-C12:0); (R)-Propane-1,2-diol; (S)-Propane-1,2-diol; 1,4-alpha-D-glucan; DGMP; Deoxyguanosine; D-Glucose 6-phosphate; Dihydroxyacetone; DIMP C10H12N4O7P; Deoxyinosine; 1,5-Diaminopentane; 2',3'-Cyclic AMP; 2',3'-Cyclic CMP; 2',3'-Cyclic GMP; 2',3'-Cyclic UMP; Dimethyl sulfide; Dimethyl sulfoxide; Dopamine; 2,3-diaminopropionate; Meso-2,6-Diaminoheptanedioate; D-Galactose; 2-Dehydro-3-deoxy-D-gluconate; 3,4-Dihydroxyphenylacetaldehyde; Doxorubicin; DTMP; Beta D-Galactose; DUMP; 3 AMP; 3 CMP; Deoxyuridine; (enterobacterial common antigen)x4 core oligosaccharide lipid A; Phosphoethanolamine KDO(2)-lipid (A); Enterochelin; Guanosine 3 phosphate; 3-hydroxycinnamic acid; 3-Hydroxypropanoate; 3-(3-hydroxy-phenyl)propionate; 3 UMP; 4-Aminobutanoate; Ethanolamine; Ethanesulfonate; 4-Hydroxyphenylacetaldehyde; Ethanol; Alpha-D-Galactose 1-phosphate; D-Fructose 6-phosphate; Formaldehyde; 5-Dehydro-D-gluconate; 5-Methylthio-D-ribose; L-alanine-D-glutamate; L-alanine-D-glutamate-meso-2,6-diaminoheptanedioate; D-Galactarate; L-alanine-D-glutamate-meso-2,6-diaminoheptanedioate-D-alanine; D-Galactonate; L-alanine-L-glutamate; Acetate; Fe(III)dicitrate; Ferric 2,3-dihydroxybenzoylserine; Fe(III)hydroxamate; Acetoacetate; L-Galactonate; Acetaldehyde; N-Acetyl-D-galactosamine; Fe(III)hydoxamate, unloaded; Ferrichrome; Ferrichrome minus Fe(III); Fe-enterobactin; Generic ferrioxamine-Fe-III; Ferroxamine minus Fe(3); N-Acetyl-D-galactosamine 1-phosphate; N-Acetyl-D-glucosamine; N-Acetyl-D-glucosamine 1-phosphate; N-Acetyl-D-mannosamine; N-Acetylmuramate; Formate; N-Acetylneuraminate; Galactitol; 4-Amino-4-deoxy-L-arabinose modified core oligosaccharide lipid A; D-Galacturonate; Cold adapted KDO(2)-lipid (A); Lipoate; Sucrose; L-Lysine.

Boundary reactions, extracellular space, leaves the system: D-Glucosamine; L-Lyxose; Sulfoacetate; D-Glucosamine 6-phosphate; D-tartrate; D-Malate; Gamma-butyrobetaine; L-Malate; Maltose; L-tartrate; Taurine; Thiocyanate; Maltohexaose; GDP; Maltopentaose; Maltotriose; Thiamin; L-Threonine; L-Threonine O-3-phosphate; Maltotetraose; Thymine; Thymidine; Trimethylamine; Trimethylamine N-oxide; D-Mannose; D-Mannose 6-phosphate; 2(alpha-D-Mannosyl)-D-glycerate; Melibiose; Trehalose; L-Tryptophan; Methanol; D-Methionine; L-Methionine; L-methionine-R-sulfoxide; Thiosulfate; Tetradecanoate (n-C14:0); D-Gluconate; Tetradecenoate (n-C14:1); L-Methionine Sulfoxide; D-Glucarate; Tetracycline; Tyramine; L-Tyrosine; Minocycline; Myo-Inositol hexakisphosphate; Phosphotyrosine; D-Glucuronate; UDP-N-acetyl-D-glucosamine; UDP-N-acetyl-D-galactosamine; UDPglucose; S-Methyl-L-methionine; D-Mannitol; UDPgalactose; D-Glucuronate 1-phosphate; UDP-D-glucuronate; UMP; Uracil; Urea; Uridine; L-Valine; Xanthine; Methanesulfonate; Nitrous oxide; Nicotinate; NMN; Xanthosine 5'-phosphate; Xanthosine; D-Xylose; L-Glutamine; L-Xylulose; Nitric oxide; Nitrite; Nitrate; Novobiocin; L-Glutamate; (O16 antigen)x4 core oligosaccharide lipid A; Superoxide anion; Glycine; Octadecanoate (n-C18:0); Octadecenoate (n-C18:1); Octanoate (n-C8:0); Ornithine; Orotate; Phenylacetaldehyde; Phenethylamine; D-Glyceraldehyde; L-Phenylalanine; Protoheme; (R)-Pantothenate; Propionate (n-C3:0); Propanal; Glycine betaine; Phenylpropanoate; Phosphonate; Glycerol; L-Proline; L-Prolinylglycine; Psicoselysine; (R)-Glycerate; O-Phospho-L-serine; Putrescine; Pyridoxamine; Pyridoxal; Pyridoxine; Pyruvate; Quinate; Alpha-D-Ribose 5-phosphate; Glycerol 2-phosphate; Rifampin; D-Ribose; L-Rhamnose; D-Sorbitol; Glycerol 3-phosphate; D-Serine; L-Serine; Shikimate; Glycolate; Sulfur dioxide; Sulfite; Spermidine; Succinate; GMP; Guanosine; Oxidized glutathione; Reduced glutathione; GTP; Guanine; Hydrogen; Hydrogen peroxide; Hydrogen sulfide; Hepta-acylated core oligosaccharide lipid A (E. coli); Hepta-acylated KDO(2)-lipid (A); Hexadecanoate (n-C16:0); Hexadecenoate (n-C16:1); Mercury charged 2; L-Histidine; L-Homoserine; Hexanoate (n-C6:0); Hypoxanthine; L-Idonate; Myo-Inositol; Inosine; Isethionic acid; KDO(2)-lipid IV(A); Ferrioxamine-E; D-Lactate; L-Lactate; Lactose; L-Leucine; KDO(2)-lipid (A).

Boundary reactions, extracellular space, leaves the system: Phosphoenolpyruvate; 2-3-dihydroxybenzoylserine trimer; Tetrathionate; Salmochelin-S4; Oxaloacetate; Salmochelin-S2-Fe-III; N Ribosylnicotinamide; Aminoimidazole-riboside; L Cystine; 1-deoxy-D-xylulose; 3-Phospho-D-glycerate; 2-3-dihydroxybenzoylserine trimer-Fe-III; Ferrioxamine-G-fe; Undecaprenyl diphosphate galactose-rhamnose-mannose-abequose; D-Tagatose; Undecaprenyl diphosphate galactose-rhamnose-mannose-abequose-acetyl; Deoxyribose; Ferrioxamine-B-fe; L-gulonate; Salmochelin-S4-Fe-III; D-Glycerate 2-phosphate; Residual-atoms-of-reaction-DMBZIDSYN; Ferrioxamine-G; 4-Hydroxyphenylacetate; Formamide; Membrane LPS mixture; O-antigen-x20-core-oligosaccharide-lipid-A; Salmochelin-SX; 2-Aminoethylphosphonate; Isocitrate; 4-Aminobenzoate; Salmochelin-S2; Cis-Aconitate; Benzoate; Cellobiose; 1,3-Propanediol; D-Arabitol; Ribitol; Diacetyl C4H6O2; Ferrioxamine-B; Tricarballylate; Trithionate; 4-Hydroxy-L-threonine; Ferrioxamine-E-fe; R R 2 3 Butanediol C4H10O2; KO-KDO-LIPID A; Iron; 3 Hydroxyphenylacetic acid; 4 Hydroxyphenylacetic acid; 3 Nitrotyramine; 6 Aminopenicillanic acid; Penicillin G; Phenylacetic acid; Salicin; D Galactosamine; Raffinose; O6 antigen x4 core oligosaccharide lipid A; D Arabinose.

Boundary reactions, extracellular space, both ways: Calcium; Cob(I)alamin; Chloride; CO2; Co2+; Copper; Fe2+; Iron (Fe3+); D-Glucose; Magnesium; Tungstate; Manganese; Molybdate; Sodium; Ammonium; Nickel; Zinc; O2; Phosphate; Selenate; Selenite; Sulfate; H+; H2O; Potassium.

Boundary reactions, extracellular space, closed by default: Chitobiose.

Subsystem: Extracellular exchange